EC 2.1.1.85: protein-histidine N-methyltransferase (BRENDA)
Reaction: S-adenosyl-L-methionine + protein L-histidine = S-adenosyl-L-homocysteine + protein Ntau-methyl-L-histidine
Class: Transferases > Transferring one-carbon groups > Methyltransferases
Synonyms: actin-specific histidine methyltransferase, methyltransferase, protein (histidine), protein methylase IV, S-adenosyl methionine:protein-histidine N-methyltransferase

Raghavan, M.; Lindberg, U.; Schutt, C. The use of alternative substrates in the characterization of actin-methylating and carnosine-methylating enzymes (1992), Eur. J. Biochem., 210, 311-318.
Organisms: Oryctolagus cuniculus
Natural substrates and products: S-adenosyl-L-methionine + protein L-histidine -> S-adenosyl-L-homocysteine + protein Ntau-methyl-L-histidine; S-adenosyl-L-methionine + synthetic peptide corresponding to residue 69-77 of actin -> S-adenosyl-L-homocysteine + peptide Ntau-methyl-L-histidine
Substrates and products: S-adenosyl-L-methionine + protein L-histidine -> S-adenosyl-L-homocysteine + protein Ntau-methyl-L-histidine (specifically methylates histidine residues of actin); S-adenosyl-L-methionine + protein L-histidine -> S-adenosyl-L-homocysteine + protein Ntau-methyl-L-histidine (naturally occuring actins are poor substrates, due to preexistent methylation at His 73); S-adenosyl-L-methionine + protein L-histidine -> S-adenosyl-L-homocysteine + protein Ntau-methyl-L-histidine (chicken beta-actin expressed in E. coli as a fusion protein with 80 amino acids of an influenza protein, NS1); S-adenosyl-L-methionine + synthetic peptide corresponding to residue 69-77 of actin -> S-adenosyl-L-homocysteine + peptide Ntau-methyl-L-histidine (Tyr-Pro-Ile-Glu-His-Gly-Ile-Ile-Thr)
Localisation: myofibril
Source tissue: skeletal muscle
Molecular weight: 70000 Da (gel filtration)

Vijayasarathy, C.; Rao, B.S.N. Partial purification and characterisation of S-adenosylmethionine:protein-histidine N-methyltransferase from rabbit skeletal muscle (1987), Biochim. Biophys. Acta, 923, 156-165.
Organisms: Oryctolagus cuniculus
Protein: rabbit
Natural substrates and products: S-adenosyl-L-methionine + protein L-histidine -> S-adenosyl-L-homocysteine + protein Ntau-methyl-L-histidine
Substrates and products: S-adenosyl-L-methionine + protein L-histidine -> S-adenosyl-L-homocysteine + protein Ntau-methyl-L-histidine (specifically methylates histidine residues of actin); S-adenosyl-L-methionine + protein L-histidine -> S-adenosyl-L-homocysteine + protein Ntau-methyl-L-histidine (some activity with gluten); S-adenosyl-L-methionine + protein L-histidine -> S-adenosyl-L-homocysteine + protein Ntau-methyl-L-histidine (negligible activity with: bovine serum albumin, fibrinogen, casein, histone type IIA, gelatin, human gamma-globulin)
Metals and ions: no requirement for any metal ion
Activators (+): reducing agents e.g. mercaptoethanol, required for activity, 4fold stimulation; Triton X-100 (stimulation at 1%)
Inhibitors (-): ATP (47% inhibition at 0.4 mM); Borate (slight inhibition); Ca2+ (30% inhibition at 0.4 mM); EDTA (slight inhibition); K+ (72% inhibition at 200 mM); Mg2+ (60% inhibition at 8 mM); N-ethylmaleimide (70% inhibition at 4 mM); Na+ (95% inhibition at 200 mM)
Specific activity: different fractions after ammonium sulfate precipitation
Localisation: myofibril
Source tissue: skeletal muscle
pH optimum: 8
pH range: 6.8-9 (about 50% of activity maximum at pH 6.8 and 9.0)
Temperature optimum: 37 °C (assay at)
Thermal stability: 40 °C (10 min, 75% loss of activity); 50 °C (10 min, complete loss of activity)
Stability: 2-mercaptoethanol or glycerol does not stabilize
Storage: -20°C; 2°C, 4 days, 75% loss of activity, no stabilization by mercaptoethanol or glycerol
Purification: partial

Kwiatkowski, S.; Seliga, A.K.; Vertommen, D.; Terreri, M.; Ishikawa, T.; Grabowska, I.; Tiebe, M.; Teleman, A.A.; Jagielski, A.K.; Veiga-da-Cunha, M.; Drozak, J. SETD3 protein is the actin-specific histidine N-methyltransferase (2018), eLife, 7, e37921 .
Organisms: Rattus norvegicus
Natural substrates and products: S-adenosyl-L-methionine + protein L-histidine73 -> S-adenosyl-L-homocysteine + protein Ntau-methyl-L-histidine73
Substrates and products: no activity with human beta-actin mutant H73A, ATP-bound actin or ADP-bound actin; S-adenosyl-L-methionine + human beta-actin L-histidine73 -> S-adenosyl-L-homocysteine + protein Ntau-methyl-L-histidine73
Subunits: x * 70000, SDS-PAGE
Cloning: expressed in COS-7 cells, HAP-1 cells and HEK-293T cells
Purification: DEAE-Sepharose column chromatography, Q-Sepharose column chromatography, phenyl Sepharose column chromatography, HiScreen Blue Sepharose column chromatography, Reactive Red 120 agarose column chromatography, and Superdex S200 gel filtration
Names used: actin-specific histidine N-methyltransferase; setd3

Guo, Q.; Liao, S.; Kwiatkowski, S.; Tomaka, W.; Yu, H.; Wu, G.; Tu, X.; Min, J.; Drozak, J.; Xu, C. Structural insights into SETD3-mediated histidine methylation on beta-actin (2019), eLife, 8, e43676 .
Organisms: Homo sapiens
Protein: SETD3 (Q86TU7)
Natural substrates and products: S-adenosyl-L-methionine + beta-actin L-histidine73 -> S-adenosyl-L-homocysteine + beta-actin Ntau-methyl-L-histidine73
Substrates and products: no activity with histone H3 L-lysine4 (1-23), histone H3 L-lysine36 (25-47), and beta-actin (66-88) H73A mutant; S-adenosyl-L-methionine + synthetic peptide corresponding to residue 66-88 of beta-actin -> ?
KM: 0.000047 mM for beta-actin L-histidine73 (mutant enzyme N278A, at pH 7.2 and 37°C); 0.000103 mM for S-adenosyl-L-methionine (mutant enzyme N256Q, at pH 7.2 and 37°C); 0.000111 mM for S-adenosyl-L-methionine (wild type enzyme, at pH 7.2 and 37°C); 0.000149 mM for S-adenosyl-L-methionine (mutant enzyme R316A, at pH 7.2 and 37°C); 0.000165 mM for S-adenosyl-L-methionine (mutant enzyme N256D, at pH 7.2 and 37°C); 0.000165 mM for S-adenosyl-L-methionine (mutant enzyme R215A, at pH 7.2 and 37°C); 0.000305 mM for beta-actin L-histidine73 (mutant enzyme N256D, at pH 7.2 and 37°C); 0.00035 mM for S-adenosyl-L-methionine (mutant enzyme N278A, at pH 7.2 and 37°C); 0.000449 mM for beta-actin L-histidine73 (mutant enzyme N256A, at pH 7.2 and 37°C); 0.000502 mM for beta-actin L-histidine73 (wild type enzyme, at pH 7.2 and 37°C); 0.000565 mM for beta-actin L-histidine73 (mutant enzyme R75A, at pH 7.2 and 37°C); 0.000581 mM for beta-actin L-histidine73 (mutant enzyme Y313F, at pH 7.2 and 37°C); 0.000686 mM for S-adenosyl-L-methionine (mutant enzyme N256A, at pH 7.2 and 37°C); 0.000784 mM for beta-actin L-histidine73 (mutant enzyme N256Q, at pH 7.2 and 37°C); 0.001087 mM for beta-actin L-histidine73 (mutant enzyme R215A, at pH 7.2 and 37°C); 0.001115 mM for beta-actin L-histidine73 (mutant enzyme R316A, at pH 7.2 and 37°C); 0.003601 mM for S-adenosyl-L-methionine (mutant enzyme R75A, at pH 7.2 and 37°C); 0.006543 mM for S-adenosyl-L-methionine (mutant enzyme Y313F, at pH 7.2 and 37°C)
kcat: 0.000017 s-1 for S-adenosyl-L-methionine (mutant enzyme N278A, at pH 7.2 and 37°C); 0.000017 s-1 for beta-actin L-histidine73 (mutant enzyme N278A, at pH 7.2 and 37°C); 0.000033 s-1 for beta-actin L-histidine73 (mutant enzyme R75A, at pH 7.2 and 37°C); 0.00027 s-1 for S-adenosyl-L-methionine (mutant enzyme R75A, at pH 7.2 and 37°C); 0.00037 s-1 for beta-actin L-histidine73 (mutant enzyme Y313F, at pH 7.2 and 37°C); 0.00052 s-1 for beta-actin L-histidine73 (mutant enzyme N256A, at pH 7.2 and 37°C); 0.00067 s-1 for S-adenosyl-L-methionine (mutant enzyme N256D, at pH 7.2 and 37°C); 0.00097 s-1 for beta-actin L-histidine73 (mutant enzyme N256D, at pH 7.2 and 37°C); 0.0011 s-1 for S-adenosyl-L-methionine (mutant enzyme N256A, at pH 7.2 and 37°C); 0.0016 s-1 for S-adenosyl-L-methionine (mutant enzyme Y313F, at pH 7.2 and 37°C); 0.0029 s-1 for beta-actin L-histidine73 (mutant enzyme R316A, at pH 7.2 and 37°C); 0.0035 s-1 for beta-actin L-histidine73 (mutant enzyme R215A, at pH 7.2 and 37°C); 0.00365 s-1 for S-adenosyl-L-methionine (mutant enzyme R215A, at pH 7.2 and 37°C); 0.0041 s-1 for S-adenosyl-L-methionine (mutant enzyme R316A, at pH 7.2 and 37°C); 0.0063 s-1 for S-adenosyl-L-methionine (mutant enzyme N256Q, at pH 7.2 and 37°C); 0.011 s-1 for beta-actin L-histidine73 (mutant enzyme N256Q, at pH 7.2 and 37°C); 0.0112 s-1 for S-adenosyl-L-methionine (wild type enzyme, at pH 7.2 and 37°C); 0.013 s-1 for beta-actin L-histidine73 (wild type enzyme, at pH 7.2 and 37°C)
kcat/KM: 0.05 mM-1 s-1 for S-adenosyl-L-methionine (mutant enzyme N278A, at pH 7.2 and 37°C); 0.067 mM-1 s-1 for S-adenosyl-L-methionine (mutant enzyme R75A, at pH 7.2 and 37°C); 0.067 mM-1 s-1 for beta-actin L-histidine73 (mutant enzyme R75A, at pH 7.2 and 37°C); 0.25 mM-1 s-1 for S-adenosyl-L-methionine (mutant enzyme Y313F, at pH 7.2 and 37°C); 0.35 mM-1 s-1 for beta-actin L-histidine73 (mutant enzyme N278A, at pH 7.2 and 37°C); 0.63 mM-1 s-1 for beta-actin L-histidine73 (mutant enzyme Y313F, at pH 7.2 and 37°C); 1.15 mM-1 s-1 for beta-actin L-histidine73 (mutant enzyme N256A, at pH 7.2 and 37°C); 1.65 mM-1 s-1 for S-adenosyl-L-methionine (mutant enzyme N256A, at pH 7.2 and 37°C); 2.58 mM-1 s-1 for beta-actin L-histidine73 (mutant enzyme R316A, at pH 7.2 and 37°C); 3.17 mM-1 s-1 for beta-actin L-histidine73 (mutant enzyme N256D, at pH 7.2 and 37°C); 3.25 mM-1 s-1 for beta-actin L-histidine73 (mutant enzyme R215A, at pH 7.2 and 37°C); 4.03 mM-1 s-1 for S-adenosyl-L-methionine (mutant enzyme N256D, at pH 7.2 and 37°C); 13.8 mM-1 s-1 for beta-actin L-histidine73 (mutant enzyme N256Q, at pH 7.2 and 37°C); 22.12 mM-1 s-1 for S-adenosyl-L-methionine (mutant enzyme R215A, at pH 7.2 and 37°C); 26.87 mM-1 s-1 for beta-actin L-histidine73 (wild type enzyme, at pH 7.2 and 37°C); 27.3 mM-1 s-1 for S-adenosyl-L-methionine (mutant enzyme R316A, at pH 7.2 and 37°C); 61.48 mM-1 s-1 for S-adenosyl-L-methionine (mutant enzyme N256Q, at pH 7.2 and 37°C); 101.05 mM-1 s-1 for S-adenosyl-L-methionine (wild type enzyme, at pH 7.2 and 37°C)
Function: physiological function (the enzyme plays important roles in hypoxic pulmonary hypertension, muscle differentiation, and carcinogenesis)
Variants: N256A (the mutant shows severely reduced activity compared to the wild type enzyme); N256D (the mutant shows severely reduced activity compared to the wild type enzyme); N256Q (the mutant shows about 50% activity compared to the wild type enzyme); N278A (the mutant shows severely reduced activity compared to the wild type enzyme); R215A (the mutant shows severely reduced activity compared to the wild type enzyme); R316A (the mutant shows severely reduced activity compared to the wild type enzyme); R75A (the mutant shows severely reduced activity compared to the wild type enzyme); Y313F (the mutant shows severely reduced activity compared to the wild type enzyme)
Crystal structure: S-adenosyl-L-homocysteine-bound enzyme in complex with either an unmodified beta-actin peptide or its His-methylated variant, sitting drop vapor diffusion method, using 0.1 M sodium cacodylate trihydrate (pH 6.5), 0.2 M magnesium acetate tetrahydrate, and 20% (w/v) polyethylene glycol 8000
Cloning: expressed in Escherichia coli BL21(DE3) cells
Purification: Ni-NTA column chromatography and HisTrap column chromatography
Names used: actin-specific methyltransferase; setd3

Dai, S.; Horton, J.R.; Woodcock, C.B.; Wilkinson, A.W.; Zhang, X.; Gozani, O.; Cheng, X. Structural basis for the target specificity of actin histidine methyltransferase SETD3 (2019), Nat. Commun., 10, 3541 .
Organisms: Homo sapiens
Protein: SETD3 (Q86TU7)
Substrates and products: the enzyme has weak lysine methylation activity on an actin peptide in which the target His73 is substituted by a L-lysine; S-adenosyl-L-methionine + actin L-histidine73 -> S-adenosyl-L-homocysteine + actin Ntau-methyl-L-histidine73 (in a pre-reactive complex the enzyme binds the N3-protonated form of actin His73, and in a post-reactive product complex, the enzyme generates the methylated histidine in an N1-protonated and N3-methylated form); S-adenosyl-L-methionine + synthetic peptide corresponding to residue 66-80 of actin -> ?
KM: 0.006 mM for synthetic peptide corresponding to residue 66-80 of actin (mutant enzyme N255A, at pH 10.5 and 37°C); 0.0092 mM for synthetic peptide corresponding to residue 66-80 of actin (mutant enzyme N255V, at pH 10.5 and 37°C); 0.021 mM for actin L-histidine73 (wild type enzyme, at pH 10.5 and 37°C); 0.43 mM for synthetic peptide corresponding to residue 66-80 of actin (wild type enzyme, at pH 10.5 and 37°C)
kcat: 0.00017 s-1 for synthetic peptide corresponding to residue 66-80 of actin (wild type enzyme, at pH 10.5 and 37°C); 0.00036 s-1 for synthetic peptide corresponding to residue 66-80 of actin (mutant enzyme N255V, at pH 10.5 and 37°C); 0.0012 s-1 for synthetic peptide corresponding to residue 66-80 of actin (mutant enzyme N255A, at pH 10.5 and 37°C); 0.006 s-1 for actin L-histidine73 (wild type enzyme, at pH 10.5 and 37°C)
kcat/KM: 0.00036 mM-1 s-1 for synthetic peptide corresponding to residue 66-80 of actin (wild type enzyme, at pH 10.5 and 37°C); 0.039 mM-1 s-1 for synthetic peptide corresponding to residue 66-80 of actin (mutant enzyme N255V, at pH 10.5 and 37°C); 0.203 mM-1 s-1 for synthetic peptide corresponding to residue 66-80 of actin (mutant enzyme N255A, at pH 10.5 and 37°C); 0.28 mM-1 s-1 for actin L-histidine73 (wild type enzyme, at pH 10.5 and 37°C)
Variants: N255A (the mutant has increased lysine methylation activity and decreased histidine methylation activity compared to the wild type enzyme); N255V (the mutant has increased lysine methylation activity and decreased histidine methylation activity compared to the wild type enzyme)
Crystal structure: sitting drop vapor diffusion method, using 0.2 M ammonium acetate, 0.1 M sodium citrate tribasic dihydrate pH 5.6 and 30% (w/v) polyethylene glycol 4000
Cloning: expressed in Escherichia coli BL21(DE3) cells
Purification: glutathione Sepharose column chromatography, HiTrap Q column chromatography, and Superdex S200 gel filtration
Names used: actin histidine methyltransferase; actin histidine-N3 methyltransferase; protein (actin) histidine MTase; setd3

Wilkinson, A.W.; Diep, J.; Dai, S.; Liu, S.; Ooi, Y.S.; Song, D.; Li, T.M.; Horton, J.R.; Zhang, X.; Liu, C.; Trivedi, D.V.; Ruppel, K.M.; Vilches-Moure, J.G.; Casey, K.M.; Mak, J.; Cowan, T.; Elias, J.E.; Nagamine, C.M.; Spudich, J.A.; Cheng, X.; Carette, J.E.; Gozani, O. SETD3 is an actin histidine methyltransferase that prevents primary dystocia (2019), Nature, 565, 372-376 .
Organisms: Homo sapiens, Mus musculus
Protein: SETD3 (Q86TU7) [Homo sapiens]
Natural substrates and products: S-adenosyl-L-methionine + actin L-histidine73 -> S-adenosyl-L-homocysteine + actin Ntau-methyl-L-histidine73 [Mus musculus, Homo sapiens]
Substrates and products: the enzyme does not methylate histones and shows no activity on actin I71A/W79E double mutations [Homo sapiens]; S-adenosyl-L-methionine + human beta-actin (residues 66-80) -> S-adenosyl-L-homocysteine + human beta-actin (residues 66-80) Ntau-methyl-L-histidine (sequence TLKYPIEHGIVTNWD) [Homo sapiens]
Function: malfunction (enzyme depletion impairs signal-induced contraction in primary uterine smooth muscle cells) [Homo sapiens]; malfunction (enzyme-deficient female mice have severely decreased litter sizes owing to primary maternal dystocia that is refractory to ecbolic induction agents) [Mus musculus]
Localisation: nucleosome [Mus musculus, Homo sapiens]
Source tissue: HT-1080 cell [Homo sapiens]
Variants: Y312A (catalytical mutant with residual activity) [Homo sapiens]
Subunits: x * 80000, SDS-PAGE [Mus musculus, Homo sapiens]
Crystal structure: enzyme in complex with an actin peptide (residues 66-80) that contains His73 in the presence of S-adenosyl-L-homocysteine, hanging drop vapor diffusion method, using either 0.2 M ammonium acetate, 0.1 M sodium citrate tribasic dihydrate pH 5.6 and 30% (w/v) polyethylene glycol 4000, or 0.2 M ammonium sulfate or 0.2 M sodium chloride, 0.1 M Bis-Tris pH 5.5, 25% (w/v) polyethylene glycol 3350 and 0.1 M Bis-Tris pH 5.5, 25% (w/v) polyethylene glycol 3350 [Homo sapiens]
Cloning: expressed in Escherichia coli BL21 or BL21(DE3) Codon-plus cells [Homo sapiens]
Purification: glutathione Sepharose column chromatography and Ni-NTA agarose column chromatography [Homo sapiens]
Names used: actin His73 nmethyltransferase [Mus musculus, Homo sapiens]; actin histidine methyltransferase [Mus musculus, Homo sapiens]; SET domain protein 3 [Mus musculus, Homo sapiens]; setd3 [Mus musculus, Homo sapiens]